Reaction: NADH + (2E)-geranial = (4R)-ipsdienol + NAD(+)
Not balanced or not checked.

The same reaction in each source database:
- ModelSEED: NAD + H+ + (+)-ipsdienol = NADH + Geranial

Names: alcohol dehydrogenase [NAD(P)+]; ALCOHOL-DEHYDROGENASE-NADP+-RXN.c.metaexp.CPD-8835_GERANIAL_NAD_NADH; alcohol dehydrogenase [NAD(P)]; alcohol:NAD(P)+ oxidoreductase; aldehyde reductase (NADPH/NADH); retinal reductase; alcohol dehydrogenase [NAD(P)(+)]
EC numbers: 1.1.1.71 (alcohol dehydrogenase [NAD(P)(+)])
Source identifiers: ModelSEED rxn36303
MetaNetX MNXR181629
